MNXR184500: reaction in the MetaNetX namespace

Reaction: NADH + 2 Isonicotinoylradical + NAD(+) = 2 INH-NADH adduct + H(+)
Mass and charge balanced.
Compounds:
- NADH (MNXM10; chebi:57945), C21H27N7O14P2, charge -2, SMILES NC(=O)C1=CN([C@@H]2O[C@H](COP(=O)([O-])OP(=O)([O-])OC[C@H]3O[C@@H](N4C=NC5=C4N=CN=C5N)[C@H](O)[C@@H]3O)[C@@H](O)[C@H]2O)C=CC1
- Isonicotinoylradical (MNXM1100922; chebi:181409), C6H4NO, charge 0, SMILES O=[C]C1=CC=NC=C1
- NAD(+) (MNXM8; chebi:57540), C21H26N7O14P2, charge -1, SMILES NC(=O)C1=CC=C[N+]([C@@H]2O[C@H](COP(=O)([O-])OP(=O)([O-])OC[C@H]3O[C@@H](N4C=NC5=C4N=CN=C5N)[C@H](O)[C@@H]3O)[C@@H](O)[C@H]2O)=C1
- INH-NADH adduct (MNXM1372319; seedM:cpd33201), C27H30N8O15P2, charge -2, SMILES NC(=O)C1=C(C(=O)C2=CC=NC=C2)C=CN([C@@H]2O[C@H](COP(=O)([O-])OP(=O)([O-])OC[C@H]3O[C@@H](N4C=NC5=C(N)N=CN=C54)[C@H](O)[C@@H]3O)[C@@H](O)[C@H]2O)C1
- H(+) (MNXM1; mnx:PROTON), H, charge 1, SMILES [H+]

The same reaction in each source database:
- ModelSEED rxn42238: NAD + NADH + 2 isonicotinate acyl radical = H+ + 2 INH-NADH adduct
